Reaction: Extracellular lipopolysaccharide group O:16 with a short O antigen polysaccharide (MNXM1092085) + undecaprenyl diphosphate (MNXM1364680) = Periplasmic O antigen group O:16 polysaccharide with a short chain length (15 repeat units) (MNXM1092293) + Core oligosaccharide lipid A (MNXM47647)
Not balanced or not checked.
Compounds:
- Extracellular lipopolysaccharide group O:16 with a short O antigen polysaccharide (MNXM1092085; biggM:LPS16_ST)
- undecaprenyl diphosphate (MNXM1364680; chebi:53042), C55H92O7P2, charge 0, SMILES CC(C)=CCCC(C)=CCCC(C)=CCCC(C)=CCCC(C)=CCCC(C)=CCCC(C)=CCCC(C)=CCCC(C)=CCCC(C)=CCCC(C)=CCOP(=O)(O)OP(=O)(O)O
- Periplasmic O antigen group O:16 polysaccharide with a short chain length (15 repeat units) (MNXM1092293; biggM:OA16_ST)
- Core oligosaccharide lipid A (MNXM47647; biggM:colipa), C176H307N2O100P4, charge -7, SMILES CCCCCCCCCCCCCC(=O)OC(CCCCCCCCCCC)CC(=O)OC1C(NC(=O)CC(CCCCCCCCCCC)OC(=O)CCCCCCCCCCC)C(OCC2OC(OP(=O)([O-])O)C(NC(=O)CC(O)CCCCCCCCCCC)C(OC(=O)CC(O)CCCCCCCCCCC)C2O)OC(COC2(C(=O)[O-])CC(OC3(C(=O)[O-])CC(OC4(C(=O)[O-])CC(O)C(O)C(C(O)CO)O4)C(OC4OC(C)C(O)C(O)C4O)C(C(O)CO)O3)C(OC3OC(C(O)CO)C(OP(=O)([O-])O)C(OC4OC(C(O)COC5OC(C(O)CO)C(O)C(O)C5O)C(OP(=O)([O-])O)C(OC5OC(COC6OC(CO)C(O)C(O)C6O)C(O)C(OC6OC(CO)C(O)C(O)C6OC6OC(COC7OC(C(O)CO)C(O)C(O)C7O)C(O)C(O)C6O)C5O)C4O)C3O)C(C(O)CO)O2)C1OP(=O)([O-])O

The same reaction in each source database:
- BiGG: H+ + Undecaprenyl diphosphate + Extracellular lipopolysaccharide group O:16 with a short O antigen polysaccharide = Core oligosaccharide lipid A + Periplasmic O antigen group O:16 polysaccharide with a short chain length (15 repeat units)

Names: Short O-antigen polysaccharide consisting of 15 repeat units group O:16 to lipopolysaccharide ligase

Source identifiers: BiGG OA16LST
MetaNetX MNXR159844
